Relations of Homo sapiens BMS1P2 in Comparative Toxicogenomics Database, through Pathway Commons

BMS1P2 is affected by aflatoxin B1 [PMID 27153756]; benzo[a]pyrene [PMID 26238291]; benzo[a]pyrene diol epoxide I [PMID 26238291]; methylmercury chloride [PMID 28001369]; sunitinib [PMID 31533062]; valproic acid [PMID 29154799].